A compound

[Properties]
* Formula: C6H11O6R

[Reactions]
* UDP-glucose + this compound <=> UMP + 6-(D-Glucose-1-phospho)-D-mannosylglycoprotein (R04179, EC 2.7.8.19)
* 6-(D-Glucose-1-phospho)-D-mannosylglycoprotein + H2O <=> D-Glucose 1-phosphate + this compound (R04180, EC 3.1.4.51)

The compound described above: D-Mannosylglycoprotein
KEGG compound C03268
Also called: Glycoprotein D-mannose

[Comment]
* Generic compound in reaction hierarchy

[Cross-references]
* PubChem: 6131
